Organism: Mus musculus

Ligands in cell-cell communication lists:
1. Ngf (Beta-nerve growth factor): listed by CellTalkDB, LIANA mouse consensus, NicheNet v1; predicted; PMID 30560783
2. 5-HETE: listed by MEBOCOST; metabolite receptor; channel
3. Anandamide: listed by MEBOCOST; metabolite receptor; channel; PMID 17935697, 29504066, 22568077, 17704831, 23573230, 17591864, 30243113, 22394688, 19647120, 14517174, 16107881
4. Cdh1 (Cadherin-1): listed by NicheNet v1; predicted
5. Dopamine: listed by MEBOCOST; metabolite receptor; channel; PMID 24465516
6. L-Glutamic acid: listed by MEBOCOST; metabolite receptor; channel; PMID 23108547, 27157265, 20219639, 21957263, 22394688, 23562495

Receptor: Trpv1
Protein name: Transient receptor potential cation channel subfamily V member 1